Functional roles, each with the reactions it catalyses.

UDP-glucose 4-epimerase (EC 5.1.3.2)
  UDP-glucose <=> UDP-galactose (rxn00214)
  UDP-N-acetylglucosamine <=> UDP-N-acetyl-D-galactosamine (rxn00295)
UDP-galactopyranose mutase (EC 5.4.99.9)
  UDP-galactose <=> UDP-D-galacto-1,4-furanose (rxn00358)
Glucose-1-phosphate thymidylyltransferase (EC 2.7.7.24)
  H+ + Glucose-1-phosphate + TTP <=> PPi + dTDPglucose (rxn01675)
dTDP-glucose 4,6-dehydratase (EC 4.2.1.46)
  dTDPglucose => H2O + dTDP-4-oxo-6-deoxy-D-glucose (rxn01997)
dTDP-4-dehydrorhamnose 3,5-epimerase (EC 5.1.3.13)
  dTDP-4-oxo-6-deoxy-D-glucose <=> dTDP-4-oxo-L-rhamnose (rxn02000)
dTDP-4-dehydrorhamnose reductase (EC 1.1.1.133)
  NADP + dTDP-rhamnose <=> NADPH + H+ + dTDP-4-oxo-L-rhamnose (rxn02003)

Name of this SEED subsystem: linker unit-arabinogalactan synthesis
Class: Cell Wall and Capsule > Cell wall of Mycobacteria